YNCO0031W (SGD:S000006689)
GO-CAM causal activity model. Organism: Saccharomyces cerevisiae S288C.

Annotated activities:
- YNCO0031W acts in translational elongation [PMID 9023104]
- YNCO0031W has triplet codon-amino acid adaptor activity [PMID 9023104]
Other statements:
- YNCO0031W (located in cytosol) [PMID 9023104]